D-Psicose (cpd03884) in ModelSEED biochemistry

formula C6H12O6, charge 0, mass 180.0; SMILES OCC1(O)OC[C@@H](O)[C@@H](O)[C@H]1O; InChIKey LKDRXBCSQODPBY-JDJSBBGDSA-N

Synonyms: keto-D-psicose; D-Allulose; D-Altrulose; D-Pseudofructose; D-Psi; D-allulose; D-altrulose; D-erythro-Hexulose

KEGG C06468; MetaCyc D-Psicose, D-psicopyranose, Ket0-D-Psicose; ChEBI 27605

Formed in:
- H+ [outside] + D-Psicose [outside] <=> H+ [inside] + D-Psicose [inside] (rxn05697)
- H2O [inside] + ATP [inside] + D-Psicose [outside] => ADP [inside] + Phosphate [inside] + H+ [inside] + D-Psicose [inside] (rxn18473, EC 3.6.3.17)
- NAD + D-Talitol <=> NADH + H+ + D-Psicose (rxn22172, EC 1.1.1.15)
- D-Psicose [outside] <=> D-Psicose [inside] (rxn29484)
- D-Altrose <=> D-Psicose (rxn44278, EC 5.3.1.3)
Consumed in:
- D-Psicose <=> D-Fructose (rxn43449, EC 5.1.3.30, 5.1.3.31)